MNXR191380: nitric oxide dismutase

Reaction: 2 nitric oxide (MNXM1107902) = N2 (MNXM51036) + O2 (MNXM735438)
Mass and charge balanced.
Compounds:
- nitric oxide (MNXM1107902; chebi:16480), NO, charge 0, SMILES [N]=O
- N2 (MNXM51036; chebi:17997), N2, charge 0, SMILES N#N
- O2 (MNXM735438; chebi:15379), O2, charge 0, SMILES O=O

The same reaction in each source database:
- KEGG R09996: 2 Nitric oxide <=> Nitrogen + Oxygen
- MetaCyc RXN-11489 (nitric oxide dismutase): 2 nitric oxide => dioxygen + N2
- ModelSEED rxn16842 (R09996; nitric oxide dismutase): 2 NO = O2 + N2
